The Caveolin (Caveolin) Family (TC 8.A.26)
==========================================

Transporter Classification Database family. Class 8: Accessory Factors Involved in Transport; subclass 8.A: Auxiliary transport proteins. 7 transport systems.

8.A.26.1.1  Calveolin-1 of 178 aas and 2 TMSs. Caveolae are membrane-budding structures in vertebrate cells, and calveolin-1 forms membrane curvature and endocytic vesicles. Caveolae-like structures can form in E. coli through the expression of caveolin-1. These caveolae are ~100 nm in diameter and can harbor both animal and bacterial transmembrane proteins (Shin et al. 2015). Molecules from the outside can be taken up into these structures. Transport of fatty acids across the plasma membrane is modulated by caveolin-1 and cholesterol and is not dependent on the putative fatty acid transport proteins, CD36 and FATP (Meshulam et al. 2006). A caveolin-1 dependent glucose-6-phosphatase trafficking contributes to hepatic glucose production (Gautier-Stein et al. 2023). In an oxidative stress environment, neovascularization within A tumor occurs with structural deterioration and decreased perfusion capacity. One of the main regulatory mechanisms is the migration of extracellular SPARC from the endothelium to intracellular compartments via Caveolin-1 carriers (Zhao et al. 2023).
  Example: Caveolin-1 of Homo sapiens (Q03135) [Caveolae are distinctive, flask-shaped structures within the cell membrane that play critical roles in cellular signal transduction, ion homeostasis, and mechanosensation. These structures are composed of the caveolin protein family and are enriched in cholesterol and sphingolipids, creating a unique lipid microdomain. Caveolae contribute to the functional regulation of various ion channels through both physical interactions and involvement in complex signaling networks (Huo et al. 2025). Ion channels localized within caveolae are involved in critical cellular processes such as the generation and propagation of action potentials, cellular responses to mechanical forces, and regulation of metabolism. Dysregulation of caveolae function has been linked to the development of various diseases, including cardiovascular disorders, neurodegenerative diseases, metabolic syndrome, and cancer (Huo et al. 2025)., Animals]
  Protein: CAV1 (Q03135) - Caveolin-1 - Homo sapiens (Human) - 2 TMS - Golgi apparatus membrane / Peripheral membrane protein
  PMIDs: 1360410, 10086342, 10218480, 15489334, 15219854, 15242332, 11751885, 11865038, 12531427, 15951569, 15592455, 17081983, 16807357, 16501093, 18083107, 17287217, 17389395, 19007248, 18669648, 19534553, 19369195, 19608861, 12368209, 18211975
  Pfam: PF01146

8.A.26.1.2  Caveolin-1 of 219 aas with two possible TMSs, N- and C-terminal. Caveolin 1 is required for axonal outgrowth of motor neurons and affects Xenopus neuromuscular development (Breuer et al. 2020).
  Example: Caveolin-1 of Xenopus laevis (Q8JHX1) [Animals]
  Protein: cav1.L (Q8JHX1) - Caveolin - Xenopus laevis (African clawed frog) - 2 TMS - Golgi apparatus membrane / Peripheral membrane protein
  PMIDs: 12069580
  Pfam: PF01146

8.A.26.1.3  Caveolin-2 (160 aas)
  Example: Caveolin-2 of Xenopus laevis (Q8JHX0) [Animals]
  Protein: cav2.L (Q8JHX0) - Caveolin - Xenopus laevis (African clawed frog) - 1 TMS - Golgi apparatus membrane / Peripheral membrane protein
  PMIDs: 12069580
  Pfam: PF01146

8.A.26.1.4  Caveolin-3 (141 aas)
  Example: Caveolin-3 of Xenopus laevis (Q8JHW9) [Animals]
  Protein: XB5922676.S (Q8JHW9) - Caveolin - Xenopus laevis (African clawed frog) - 1 TMS - Golgi apparatus membrane / Peripheral membrane protein
  PMIDs: 12069580
  Pfam: PF01146

8.A.26.1.5  Caveolin-1 of 224 aas. May act as a scaffolding protein within caveolar membranes. Interacts directly with G-protein alpha subunits and transport proteins, and can functionally regulate their activities (Li et al. 2014).
  Example: Caveolin-1 of Artemia sinica [Animals]
  Protein: M1NEF5 - Caveolin - Artemia sinica - 3 TMS - Golgi apparatus membrane / Peripheral membrane protein

8.A.26.1.6  Caveolin-1, CAV1, of 127 aas and 2 TMSs. It plays a central role in signal transduction, substrate transport, and membrane trafficking in various cell types. CAV1 also plays an important rolein embryogenesis and host immune defense in disk abalone (Udayantha et al. 2017).
  Example: Caveolin-1 of Haliotis discus discus (the disc abalone)
  Protein: ANK58183.1 - caveolin-1 - Haliotis discus discus - 2 TMS

8.A.26.1.7  A CAV3 microdeletion differentially affects skeletal muscle and the myocardium. Intrafamilial phenotypic heterogeneity is associated with caveolin-3 Phe97 microdeletion. The molecular network interacting with caveolin-3 in skeletal muscle and heart may differ (Cagliani et al. 2003). It may act as a scaffolding protein within caveolar membranes and interacts directly with G-protein alpha subunits and can functionally regulate their activity. It may also regulate voltage-gated potassium channels. It plays a role in the sarcolemma repair mechanism of both skeletal muscle and cardiomyocytes that permits rapid resealing of membranes disrupted by mechanical stress. It mediates the recruitment of CAVIN2 and CAVIN3 proteins to the caveolae (McMahon et al. 2009).
  Example: CAV3 of Homo sapiens
  Protein: CAV3 (P56539) - Caveolin-3 - Homo sapiens (Human) - 2 TMS - Golgi apparatus membrane / Peripheral membrane protein